POU2F1 (POU class 2 homeobox 1)
Homo sapiens, CollecTRI

Content: signed transcription factor to target gene interactions collected from curated and text-mined resources

Activated targets (53):
- GATA2 (GATA binding protein 2): ExTRI, NTNU curated; PMID 16061939
- IL5 (interleukin 5): CytReg, ExTRI, NTNU curated, TRRUST; PMID 10359895, 10491186, 11509003, 8120390
- SPI1 (Spi-1 proto-oncogene): ExTRI, NTNU curated; PMID 16352814
- POU2F2 (POU class 2 homeobox 2): GEREDB; PMID 8334992
- GFI1B (growth factor independent 1B transcriptional repressor): ExTRI, NTNU curated, SIGNOR, TRRUST; PMID 19965638
- CRISP3 (cysteine rich secretory protein 3): ExTRI, NTNU curated; PMID 8887646
- FGFR2 (fibroblast growth factor receptor 2): GEREDB; PMID 18462018
- PTPRC (protein tyrosine phosphatase receptor type C): ExTRI, NTNU curated; PMID 16616894
- HOXD11 (homeobox D11): SIGNOR; PMID 25301728
- CDKN1A (cyclin dependent kinase inhibitor 1A): ExTRI, NTNU curated; PMID 19118657
- LPL (lipoprotein lipase): ExTRI, NTNU curated; PMID 1416992
- SPP1 (secreted phosphoprotein 1): ExTRI, GEREDB, NTNU curated, TRRUST; PMID 11126367, 12650610
- BCL2 (BCL2 apoptosis regulator): ExTRI, NTNU curated; PMID 16186795
- TFAP2A (transcription factor AP-2 alpha): DoRothEA-A; PMID 8692702
- HPGDS (hematopoietic prostaglandin D synthase): DoRothEA-A, ExTRI, HTRI, NTNU curated, TRRUST; PMID 10998423
- VWF (von Willebrand factor): DoRothEA-A, HTRI, TRRUST; PMID 7507210, 9694713
- IL4 (interleukin 4): CytReg, ExTRI, GEREDB, NTNU curated, SIGNOR, TRRUST; PMID 11781715, 19804407, 26840450, 7989759
- ALDH3A1 (aldehyde dehydrogenase 3 family member A1): ExTRI, NTNU curated, Pavlidis2021; PMID 18436815
- GADD45A (growth arrest and DNA damage inducible alpha): ExTRI, NTNU curated, TRRUST; PMID 11221850, 11420680, 11525640, 14586402, 17700520, 23580612
- GLB1 (galactosidase beta 1): ExTRI, NTNU curated; PMID 16301215, 21327791
- MUCL1 (mucin like 1): ExTRI, GEREDB, NTNU curated; PMID 16720387
- AHSP (alpha hemoglobin stabilizing protein): ExTRI, NTNU curated; PMID 16186125
- STAT4 (signal transducer and activator of transcription 4): ExTRI, NTNU curated; PMID 16301617
- ISL1 (ISL LIM homeobox 1): ExTRI, NTNU curated, Pavlidis2021; PMID 20960024
- CSN2 (casein beta): ExTRI, NTNU curated; PMID 12151092, 14729276, 15798204, 16965262, 19266165, 23313770
- MYH2 (myosin heavy chain 2): SIGNOR; PMID 15728583
- PAX3 (paired box 3): GEREDB; PMID 16179863
- HOXD10 (homeobox D10): SIGNOR; PMID 25301728
- H2AC19 (H2A clustered histone 19): ExTRI, NTNU curated, TRRUST; PMID 10064132, 12887926, 1469070, 18682386, 2007132, 7646519, 8645173
- PDRG1 (p53 and DNA damage regulated 1): ExTRI, NTNU curated; PMID 14562055
- ETS1 (ETS proto-oncogene 1, transcription factor): ExTRI, NTNU curated; PMID 8247540
- MYH1 (myosin heavy chain 1): SIGNOR; PMID 15728583
- EMC10 (ER membrane protein complex subunit 10): ExTRI, NTNU curated; PMID 17242186
- LCT (lactase): DoRothEA-A, GEREDB, HTRI, TRRUST; PMID 16301215, 20960210
- LGALS4 (galectin 4): TRRUST; PMID 12391146
- MYH10 (myosin heavy chain 10): SIGNOR; PMID 15728583
- CNTF (ciliary neurotrophic factor): ExTRI, NTNU curated; PMID 16684879
- PTGIR (prostaglandin I2 receptor): DoRothEA-A, ExTRI, HTRI, NTNU curated, TRRUST; PMID 19118563
- OLR1 (oxidized low density lipoprotein receptor 1): ExTRI, NTNU curated; PMID 16173915, 21796333
- CYP2A6 (cytochrome P450 family 2 subfamily A member 6): ExTRI, NTNU curated; PMID 15671201
- CDX4 (caudal type homeobox 4): ExTRI, NTNU curated; PMID 15950614
- FABP2 (fatty acid binding protein 2): ExTRI, NTNU curated; PMID 18634911
- MAD2L1 (mitotic arrest deficient 2 like 1): TRRUST; PMID 15563594
- CCND1 (cyclin D1): ExTRI, NTNU curated, TRRUST; PMID 12391146, 14645506, 15282324, 15885880
- NOS2 (nitric oxide synthase 2): ExTRI, GEREDB, HTRI, NTNU curated; PMID 11134960, 14630716, 19467240, 22349263, 24459328
- TK1 (thymidine kinase 1): TRRUST; PMID 15831936
- IL2 (interleukin 2): CytReg, DoRothEA-A, ExTRI, NTNU curated, TRRUST; PMID 11781715, 16498406, 1701825, 1707162, 17548609, 21051540, 2204815, 2848811, 7989759, 8436291, 8473495, 8660843 and 3 more
- NTHL1 (nth like DNA glycosylase 1): ExTRI, NTNU curated; PMID 20185827
- CAT (catalase): ExTRI, NTNU curated; PMID 21985966
- PRL (prolactin): ExTRI, NTNU curated; PMID 2065979
- ESR1 (estrogen receptor 1): ExTRI, NTNU curated; PMID 18000219, 20215511
- ATP6V1E1 (ATPase H+ transporting V1 subunit E1): GEREDB; PMID 12133827
- UGT2B7 (UDP glucuronosyltransferase family 2 member B7): DoRothEA-A, ExTRI, HTRI, NTNU curated, TFactS, TRRUST; PMID 10779377

Repressed targets (19):
- GNRHR (gonadotropin releasing hormone receptor): ExTRI, NTNU curated; PMID 12446597
- SLC7A11 (solute carrier family 7 member 11): ExTRI, NTNU curated; PMID 23592778
- TGM2 (transglutaminase 2): ExTRI, NTNU curated; PMID 19058140
- OPRM1 (opioid receptor mu 1): ExTRI, NTNU curated; PMID 8858915
- TSHB (thyroid stimulating hormone subunit beta): ExTRI, NTNU curated; PMID 8754837
- ITGB2 (integrin subunit beta 2): ExTRI, NTNU curated; PMID 12144930
- MLXIPL (MLX interacting protein like): ExTRI, NTNU curated; PMID 19359385
- HBG1 (hemoglobin subunit gamma 1): DoRothEA-A, ExTRI, GEREDB, HTRI, NTNU curated, TRRUST; PMID 10721715, 19327156, 2007132, 2336386, 2474800
- CDKN2B (cyclin dependent kinase inhibitor 2B): ExTRI, NTNU curated; PMID 17316622
- CRP (C-reactive protein): ExTRI, NTNU curated; PMID 16116232, 22750226
- CXCL8 (C-X-C motif chemokine ligand 8): CytReg, ExTRI, NTNU curated; PMID 10437913, 12144930, 12707271, 16827100, 8999951
- THRB (thyroid hormone receptor beta): ExTRI, GEREDB, NTNU curated; PMID 9220031
- POU1F1 (POU class 1 homeobox 1): ExTRI, NTNU curated; PMID 8943298
- IL3 (interleukin 3): CytReg, DoRothEA-A, ExTRI, NTNU curated; PMID 11997340, 16498406, 8120390, 8454603, 9047239
- SELE (selectin E): GEREDB; PMID 17192276
- ITGAX (integrin subunit alpha X): ExTRI, NTNU curated; PMID 12144930
- VCAM1 (vascular cell adhesion molecule 1): DoRothEA-A, ExTRI, GEREDB, HTRI, NTNU curated, TRRUST; PMID 12144930, 17192276, 9694713
- CYP1A1 (cytochrome P450 family 1 subfamily A member 1): ExTRI, NTNU curated; PMID 8632766, 8729008
- HLA-DRA (major histocompatibility complex, class II, DR alpha): DoRothEA-A, ExTRI, HTRI, NTNU curated; PMID 10437913, 11533238, 15105429, 16827100, 19280058

Targets with no sign in the literature, counted as activated by default (52):
- TWIST1 (twist family bHLH transcription factor 1): SIGNOR, TRRUST; PMID 23836662
- NFYA (nuclear transcription factor Y subunit alpha): ExTRI; PMID 21531200
- HCRTR2 (hypocretin receptor 2): HTRI, Pavlidis2021; PMID 20156195
- POLI (DNA polymerase iota): ExTRI, NTNU curated; PMID 22509890
- LY6E (lymphocyte antigen 6 family member E): ExTRI, NTNU curated; PMID 10395674
- RRM2B (ribonucleotide reductase regulatory TP53 inducible subunit M2B): TRRUST; PMID 11978967
- FGL2 (fibrinogen like 2): ExTRI, NTNU curated; PMID 12752447
- PHF11 (PHD finger protein 11): ExTRI, NTNU curated; PMID 21320718
- CDX2 (caudal type homeobox 2): DoRothEA-A, ExTRI, HTRI, NTNU curated, TRRUST; PMID 11278400, 16278805, 20637099, 20876643, 21051540
- GNRH1 (gonadotropin releasing hormone 1): GEREDB, TRRUST; PMID 15138251, 15319450
- FDPS (farnesyl diphosphate synthase): ExTRI, NTNU curated; PMID 19056481
- BDKRB1 (bradykinin receptor B1): TRRUST; PMID 10842322
- CR2 (complement C3d receptor 2): ExTRI, NTNU curated, Pavlidis2021; PMID 1534100, 17513763, 7680653
- SNAPC1 (small nuclear RNA activating complex polypeptide 1): TRRUST; PMID 9644240
- CDKN2A (cyclin dependent kinase inhibitor 2A): HTRI; PMID 19340300
- GATA1 (GATA binding protein 1): TRRUST; PMID 7499351
- POU2AF1 (POU class 2 homeobox associating factor 1): TRRUST; PMID 11847120
- HOXB1 (homeobox B1): ExTRI, NTNU curated; PMID 22718759
- SFRP2 (secreted frizzled related protein 2): ExTRI, NTNU curated; PMID 16077992
- TXNRD1 (thioredoxin reductase 1): TRRUST; PMID 11375392
- GCM1 (GCM transcription factor 1): TRRUST; PMID 11071865
- LEP (leptin): GEREDB; PMID 11369443
- IL1B (interleukin 1 beta): ExTRI, NTNU curated; PMID 9575225
- CYP4A11 (cytochrome P450 family 4 subfamily A member 11): ExTRI, GEREDB, NTNU curated; PMID 17481938
- MS4A2 (membrane spanning 4-domains A2): DoRothEA-A, HTRI; PMID 12697656
- ZFP42 (ZFP42 zinc finger protein): ExTRI, NTNU curated, Pavlidis2021; PMID 7945330, 9528758
- ST6GAL1 (ST6 beta-galactoside alpha-2,6-sialyltransferase 1): TRRUST; PMID 10814704
- IL6 (interleukin 6): CytReg; PMID 18356242
- HBB (hemoglobin subunit beta): GEREDB; PMID 2302733
- RRM2 (ribonucleotide reductase regulatory subunit M2): ExTRI, NTNU curated; PMID 11978967
- NPFF (neuropeptide FF-amide peptide precursor): ExTRI, GEREDB, NTNU curated; PMID 16515822
- TNF (tumor necrosis factor): ExTRI, GEREDB, NTNU curated; PMID 11393654
- CDC6 (cell division cycle 6): ExTRI, NTNU curated; PMID 12006585
- IL2RA (interleukin 2 receptor subunit alpha): TRRUST; PMID 9135552
- SLC26A3 (solute carrier family 26 member 3): ExTRI, NTNU curated; PMID 1560002
- RPTOR (regulatory associated protein of MTOR complex 1): DoRothEA-A, ExTRI, HTRI, NTNU curated, TRRUST; PMID 21060808
- SDC4 (syndecan 4): GEREDB, TRRUST; PMID 19212692
- AR (androgen receptor): TRRUST; PMID 21387309
- PLAU (plasminogen activator, urokinase): TRRUST; PMID 10951201
- CAPN6 (calpain 6): ExTRI, NTNU curated, TRRUST; PMID 21255642
- IL17A (interleukin 17A): ExTRI, NTNU curated; PMID 24613343
- SOX2 (SRY-box transcription factor 2): ExTRI, NTNU curated; PMID 16077994
- FGF4 (fibroblast growth factor 4): ExTRI, NTNU curated; PMID 8143853
- H2BC11 (H2B clustered histone 11): ExTRI; PMID 1416992, 16827100, 1887216, 2123291, 2532066, 3677172, 8227066
- PTTG1 (PTTG1 regulator of sister chromatid separation, securin): ExTRI, NTNU curated; PMID 18550719
- SNAI2 (snail family transcriptional repressor 2): SIGNOR, TRRUST; PMID 23836662
- NOX4 (NADPH oxidase 4): ExTRI, NTNU curated; PMID 21399967
- HMGA1 (high mobility group AT-hook 1): ExTRI, NTNU curated; PMID 24367622
- ID1 (inhibitor of DNA binding 1): GEREDB, TRRUST; PMID 19212692
- PECAM1 (platelet and endothelial cell adhesion molecule 1): NTNU curated; PMID 12144930
- NES (nestin): ExTRI, NTNU curated; PMID 19147497
- CXCR5 (C-X-C motif chemokine receptor 5): DoRothEA-A, HTRI; PMID 14993281
